FUT2
Organism: Homo sapiens
Identifier: Q10981
Protein name: Galactoside alpha-(1,2)-fucosyltransferase 2

Regulation collected from pathway and interaction resources:
CDX2 (Homeobox protein CDX-2) induces transcription of FUT2 [SIGNOR, TRRUST, DoRothEA confidence D; PMID 22547830]
hsa-miR-15b targets the mRNA of FUT2 [miRTarBase; PMID 24122375]

Intercellular roles and location: intracellular, transmembrane, transmembrane predicted